Polyketide sugar unit biosynthesis in Staphylococcus aureus
Subsystem of Staphylococcus aureus N315 (BioModels MODEL2007150001), a genome-scale metabolic model of Staphylococcus aureus. It holds 2 reactions.
The model assigns no subsystems; reactions are grouped by the KEGG pathway of their KEGG reaction, so a group may be only a fragment of its pathway.

1. dTDPglucose 4,6-hydro-lyase, EC 4.2.1.46
   dTDP-glucose ⇌ dTDP-4-oxo-6-deoxy-D-glucose + H2O  (cytosol)

2. dTDP-4-dehydro-6-deoxy-D-glucose 3,5-epimerase, EC 5.1.3.13
   dTDP-4-oxo-6-deoxy-D-glucose ⇌ dTDP-4-dehydro-beta-L-rhamnose  (cytosol)